sult3st1 (ZFIN:ZDB-GENE-061207-52)
Organism: Danio rerio
Type: Gene Ontology causal activity model

Annotated activities:
- sult3st1 has sulfotransferase activity [direct assay: PMID 19995333]